# Tubulin polymerization-promoting protein (gene TPPP, UniProt O94811, HMDBP08612, locus 5p15.3); also called 25 kDa brain-specific protein, TPPP, TPPP/p25, p24, p25-alpha

Organism: Homo sapiens
EC: 3.6.5.-
Location: Nucleus; Cytoplasm; Cytoplasm; cytoskeleton
General function: Involved in calcium ion binding
Specific function: May play a role in the polymerization of tubulin into microtubules, microtubule bundling and the stabilization of existing microtubules, thus maintaining the integrity of the microtubule network. May play a role in mitotic spindle assembly and nuclear envelope breakdown
Domains: p25-alpha (PF05517)

## Associated metabolites
Guanosine triphosphate

## References
PMID 15489334, PMID 18669648, PMID 19413330, PMID 18220336, PMID 15822905, PMID 18028908, PMID 10083737, PMID 15590652, PMID 17105200, PMID 17027006, PMID 17693641